Ipo13: innate immunity interactions
Curated in InnateDB. Organism: Mus musculus.

- Eif4g2 interacts with Ipo13 (physical association). anti bait coimmunoprecipitation, testis, PMID 27993670
- Hmg20a interacts with Ipo13 (physical association). anti bait coimmunoprecipitation, testis, PMID 27993670
- Ipo13 interacts with ALDH1A1 (physical association). two hybrid, PMID 27993670
- Ipo13 interacts with BLOC1S2 (physical association). two hybrid, PMID 27993670
- Ipo13 interacts with CCDC17 (physical association). two hybrid, PMID 27993670
- Ipo13 interacts with CLASP1 (physical association). two hybrid, PMID 27993670
- Ipo13 interacts with CLU (physical association). two hybrid, PMID 27993670
- Ipo13 interacts with DCTN1 (physical association). two hybrid, PMID 27993670
- Ipo13 interacts with DNM1 (physical association). two hybrid, PMID 27993670
- Ipo13 interacts with EIF4G2 (physical association). two hybrid, PMID 27993670
- Ipo13 interacts with FKBP6 (physical association). two hybrid, PMID 27993670
- Ipo13 interacts with GEMIN5 (physical association). two hybrid, PMID 27993670
- Ipo13 interacts with HMG20A (physical association). two hybrid, PMID 27993670
- Ipo13 interacts with HSP90AA1 (physical association). two hybrid, PMID 27993670
- Ipo13 interacts with MYO5C (physical association). two hybrid, PMID 27993670
- Ipo13 interacts with NOC2L (physical association). two hybrid, PMID 27993670
- Ipo13 interacts with OAS2 (physical association). two hybrid, PMID 27993670
- Ipo13 interacts with RB1CC1 (physical association). two hybrid, PMID 27993670
- Ipo13 interacts with SPAG5 (physical association). two hybrid, PMID 27993670
- Ipo13 interacts with SPTBN2 (physical association). two hybrid, PMID 27993670
- Ipo13 interacts with SYNE1 (physical association). two hybrid, PMID 27993670
- Ipo13 interacts with SYNE2 (physical association). two hybrid, PMID 27993670
- Ipo13 interacts with TCP11 (physical association). two hybrid, PMID 27993670
- Ipo13 interacts with TEKT5 (physical association). two hybrid, PMID 27993670
- Ipo13 interacts with TRIP12 (physical association). two hybrid, PMID 27993670
- Ipo13 interacts with UNC79 (physical association). two hybrid, PMID 27993670
- Ipo13 interacts with ZBTB32 (physical association). two hybrid, PMID 27993670
- Ipo13 interacts with ZNF585B (physical association). two hybrid, PMID 27993670
- Nr3c1 interacts with Ipo13 (physical association). anti bait coimmunoprecipitation, testis, PMID 27993670